MNXR165412: reaction in the MetaNetX namespace

Reaction: L-tyrosyl-[protein] (MNXM1089928) + ATP (MNXM3) = O-phospho-L-tyrosyl-[protein] (MNXM1563528) + ADP (MNXM40333)
Not balanced or not checked.
Compounds:
- L-tyrosyl-[protein] (MNXM1089928; rheaG:10136)
- ATP (MNXM3; chebi:30616), C10H12N5O13P3, charge -4, SMILES NC1=NC=NC2=C1N=CN2[C@@H]1O[C@H](COP(=O)([O-])OP(=O)([O-])OP(=O)([O-])[O-])[C@@H](O)[C@H]1O
- O-phospho-L-tyrosyl-[protein] (MNXM1563528; rheaG:20101)
- ADP (MNXM40333; chebi:456216), C10H12N5O10P2, charge -3, SMILES NC1=NC=NC2=C1N=CN2[C@@H]1O[C@H](COP(=O)([O-])OP(=O)([O-])[O-])[C@@H](O)[C@H]1O
EC numbers: 2.7.10.1 (receptor protein-tyrosine kinase); 2.7.10.2 (non-specific protein-tyrosine kinase); 2.7.10.3 (bacterial tyrosine kinase); 2.7.12.1 (dual-specificity kinase); 2.7.12.2 (mitogen-activated protein kinase kinase)

The same reaction in each source database:
- Rhea 10596: L-tyrosyl-[protein] + ATP = O-phospho-L-tyrosyl-[protein] + ADP + H(+)
